A drug

## Properties
  Component: Nomegestrol acetate, Estradiol

## Efficacy
  Contraceptive

Name of this drug: Nomegestrol acetate and estradiol
KEGG drug D10856
Also called: Zoely (TN)

## Classification
  Anatomical Therapeutic Chemical (ATC) classification > G GENITO URINARY SYSTEM AND SEX HORMONES > G03 SEX HORMONES AND MODULATORS OF THE GENITAL SYSTEM > G03A HORMONAL CONTRACEPTIVES FOR SYSTEMIC USE > G03AA Progestogens and estrogens, fixed combinations > G03AA14 Nomegestrol and estradiol
  New drug approvals in Europe [br08329.html] > European public assessment reports (EPAR) authorised medicine

## Comment
  ATC code: G03AA14

## Cross-references
  CAS: 853244-42-5
  PubChem: 319902656
